(1-(2-(bis(4-fluorophenyl)methoxy)ethyl)-4-(3-hydroxy-3-phenylpropyl) piperazinyl decanoate)
Mus musculus, Comparative Toxicogenomics Database, MeSH C461261

Interactions in context:
- DRD2 protein results in increased susceptibility to (1-(2-(bis(4-fluorophenyl)methoxy)ethyl)-4-(3-hydroxy-3-phenylpropyl) piperazinyl decanoate) (PMID 19497322)
- DRD3 protein results in increased susceptibility to (1-(2-(bis(4-fluorophenyl)methoxy)ethyl)-4-(3-hydroxy-3-phenylpropyl) piperazinyl decanoate) (PMID 19497322)
